Cytochromes-C552-Ox (cpd26788) in ModelSEED biochemistry

formula C34H32FeN4O4R2S2, charge -1; SMILES *SC(C)C1=C(C)C2=[N+]3C1=Cc1c(C)c(CCC(=O)[O-])c4[n]1[Fe-]31[n]3c(c(C)c(C(C)S*)c3=C2)=CC2=[N+]1C(=C4)C(CCC(=O)[O-])=C2C

Synonyms: an oxidized cytochrome C552 protein; an oxidized cytochrome c552

MetaCyc Cytochromes-C552-Ox

Consumed in:
- Cytochromes-C552-Ox + Reduced-Rusticyanins <=> Cytochromes-C552-Red + Oxidized-Rusticyanins (rxn22374)
- 2 H2O + NH3 + 6 Cytochromes-C552-Ox <=> 7 H+ + Nitrite + 6 Cytochromes-C552-Red (rxn26137, EC 1.7.2.2)
- e- + Cytochromes-C552-Ox <=> Cytochromes-C552-Red (rxn44016)
- e- [outside] + Cytochromes-C552-Ox [inside] <=> Cytochromes-C552-Red [inside] (rxn59212)